Organism: Streptococcus suis (strain 98HAH33)

Member: Probable tRNA sulfurtransferase, gene thiI (SSU98_0776), UniProt A4W0P5, EC 2.8.1.4
  [ThiI sulfur-carrier protein]-S-sulfanyl-L-cysteine + a uridine in tRNA + 2 reduced [2Fe-2S]-[ferredoxin] + ATP + H(+) = [ThiI sulfur-carrier protein]-L-cysteine + a 4-thiouridine in tRNA + 2 oxidized [2Fe-2S]-[ferredoxin] + AMP + diphosphate [RHEA:24176]
  [ThiS sulfur-carrier protein]-C-terminal Gly-Gly-AMP + S-sulfanyl-L-cysteinyl-[cysteine desulfurase] + AH2 = [ThiS sulfur-carrier protein]-C-terminal-Gly-aminoethanethioate + L-cysteinyl-[cysteine desulfurase] + A + AMP + 2 H(+) [RHEA:43340]
  Location: Cytoplasm
  Function: Catalyzes the ATP-dependent transfer of a sulfur to tRNA to produce 4-thiouridine in position 8 of tRNAs, which functions as a near-UV photosensor. Also catalyzes the transfer of sulfur to the sulfur carrier protein ThiS, forming ThiS-thiocarboxylate. This is a step in the synthesis of thiazole, in the thiamine biosynthesis pathway. The sulfur is donated as persulfide by IscS.
  Evidence for the pathway: by sequence model

Sub-pathway: 4-methyl-5-(2-phosphoethyl)-thiazole from 5-(2-hydroxyethyl)-4-methylthiazole
Step 1 of 1: Hydroxyethylthiazole kinase, gene thiM (SSU98_0733), UniProt A4W0K2, EC 2.7.1.50
  5-(2-hydroxyethyl)-4-methylthiazole + ATP = 4-methyl-5-(2-phosphooxyethyl)-thiazole + ADP + H(+) [RHEA:24212]
  Cofactors: Mg(2+)
  Function: Catalyzes the phosphorylation of the hydroxyl group of 4-methyl-5-beta-hydroxyethylthiazole (THZ).
  Evidence for the pathway: by sequence model

Sub-pathway: thiamine phosphate from 4-amino-2-methyl-5-diphosphomethylpyrimidine and 4-methyl-5-(2-phosphoethyl)-thiazole
Step 1 of 1: Thiamine-phosphate synthase, gene thiE (SSU98_0735), UniProt A4W0K4, EC 2.5.1.3
  2-[(2R,5Z)-2-carboxy-4-methylthiazol-5(2H)-ylidene]ethyl phosphate + 4-amino-2-methyl-5-(diphosphooxymethyl)pyrimidine + 2 H(+) = thiamine phosphate + CO2 + diphosphate [RHEA:47844]
  2-(2-carboxy-4-methylthiazol-5-yl)ethyl phosphate + 4-amino-2-methyl-5-(diphosphooxymethyl)pyrimidine + 2 H(+) = thiamine phosphate + CO2 + diphosphate [RHEA:47848]
  4-methyl-5-(2-phosphooxyethyl)-thiazole + 4-amino-2-methyl-5-(diphosphooxymethyl)pyrimidine + H(+) = thiamine phosphate + diphosphate [RHEA:22328]
  Cofactors: Mg(2+)
  Evidence for the pathway: by sequence model

Pathway: thiamine diphosphate biosynthesis (cofactor biosynthesis) in Streptococcus suis (strain 98HAH33).
